zifrosilone
Equus caballus, Comparative Toxicogenomics Database, MeSH C082826

Interactions in context:
- zifrosilone binds to and results in decreased activity of BCHE protein (PMID 7821680)
